kitlga (ZFIN:ZDB-GENE-070424-1)
GO-CAM causal activity model. Organism: Danio rerio.

Annotated activities:
- kitlga acts causally upstream of or within melanocyte differentiation [PMID 17257055]